Pathway figure: Pathway of flavonoid biosynthesis in the leaves of C
Paper: Joint Transcriptomic and Metabolic Analysis of Flavonoids in Cyclocarya paliurus Leaves. Xiaoling Sheng, et al. ACS Omega. 2021 Apr 6;6(13):9028-9038. PMC8028134, Figure 6
Possible Homo sapiens genes, matched automatically to the figure's text: F2, F3, ACE

Caption: Pathway of flavonoid biosynthesis in the leaves of C. paliurus. The red coloration of the enzyme names indicates a significant up-regulation from the F1 to the F4 stage in the synthesis of flavonoids, and green indicates a significant down-regulation. The fragments per kilobase of transcript per million reads (FPKM) value of unigenes of the enzymes are also indicated from blue to yellow (low to high) across the F1, F2, F3, and F4 developmental stages. Dotted lines indicate that there are more than two reaction steps in the biosynthesis of those particular flavonoids.
